# Organization of the outer kinetochore
KEGG network element N01526, Homo sapiens
Type: Reference

[Definition]
CPC == CENPC == MIS12C+KNL1C+CENP-TWSX -> CPC+CENPC+MIS12C+KNLC == CENP-TWSX == NDC80C

[Steps]
Step 1: CPC (AURKB+INCENP+CDCA8+BIRC5) forms a complex with CENPC.
Step 2: CENPC forms a complex with MIS12C+KNL1C+CENP-TWSX ((MIS12+DSN1+PMF1+NSL1)+(KNL1+ZWINT)+(CENPT+CENPW+CENPS+CENPX)).
Step 3: MIS12C+KNL1C+CENP-TWSX leads to CPC+CENPC+MIS12C+KNLC ((AURKB+INCENP+CDCA8+BIRC5)+CENPC+(MIS12+DSN1+PMF1+NSL1)+(KNL1+ZWINT)).
Step 4: CPC+CENPC+MIS12C+KNLC forms a complex with CENP-TWSX (CENPT+CENPW+CENPS+CENPX).
Step 5: CENP-TWSX forms a complex with NDC80C (NDC80+NUF2+SPC24+SPC25).

[Genes]
  AURKB; aurora kinase B (GeneID 9212)
  INCENP; inner centromere protein (GeneID 3619)
  CDCA8; cell division cycle associated 8 (GeneID 55143)
  BIRC5; baculoviral IAP repeat containing 5 (GeneID 332)
  CENPC; centromere protein C (GeneID 1060)
  MIS12; MIS12 kinetochore complex component (GeneID 79003)
  DSN1; DSN1 component of MIS12 kinetochore complex (GeneID 79980)
  PMF1; polyamine modulated factor 1 (GeneID 11243)
  NSL1; NSL1 component of MIS12 kinetochore complex (GeneID 25936)
  KNL1; kinetochore scaffold 1 (GeneID 57082)
  ZWINT; ZW10 interacting kinetochore protein (GeneID 11130)
  CENPT; centromere protein T (GeneID 80152)
  CENPW; centromere protein W (GeneID 387103)
  CENPS; centromere protein S (GeneID 378708)
  CENPX; centromere protein X (GeneID 201254)
  NDC80; NDC80 kinetochore complex component (GeneID 10403)
  NUF2; NUF2 component of NDC80 kinetochore complex (GeneID 83540)
  SPC24; SPC24 component of NDC80 kinetochore complex (GeneID 147841)
  SPC25; SPC25 component of NDC80 kinetochore complex (GeneID 57405)

[Network maps]
  Regulation of kinetochore-microtubule interactions (nt06515)

[References]
  Dou Z et al. Recent Progress on the Localization of the Spindle Assembly Checkpoint Machinery to Kinetochores. Cells 8:E278 (2019) doi:10.3390/cells8030278
  Santaguida S and Musacchio A. The life and miracles of kinetochores. EMBO J 28:2511-31 (2009) doi:10.1038/emboj.2009.173
  Navarro AP and Cheeseman IM. Kinetochore assembly throughout the cell cycle. Semin Cell Dev Biol 117:62-74 (2021) doi:10.1016/j.semcdb.2021.03.008
